superpathway of purine nucleotide salvage
Source: HumanCyc, through Pathway Commons. Organism: Homo sapiens.
These relations were computed from reaction records, so a cited paper may support only one of the underlying steps.

Network:
Each of 3,4,5-triethoxy-N-(1H-1,2,4-triazol-5-yl)benzamide, pentostatin affects ADA [PMID 6947796, 12381379].
4-carbamoyl-1-(5-O-phosphonato-beta-D-ribofuranosyl)-1H-imidazol-3-ium-5-olate affects IMPDH1 [PMID 2902093, 7763314].
ADA catalyses a step that precedes the step catalysed by PNP [PMID 114517, 1384322, 2104852, 3029074, 3182793, 6087295 and 7 more].
ADK catalyses a step that precedes the step catalysed by AK1 [PMID 211388, 227870, 970863, 2542324, 2999129, 6281270 and 1 more]; AK2, AK3, AK4, AK7, AK8 [PMID 970863]; AK5 [PMID 970863, 9434148, 10215863].
ADSL catalyses a step that precedes the step catalysed by AK1, AK7 [PMID 1302001, 2004782, 16973378]; AK2 [PMID 5484814, 6182143, 8366112, 10958654, 16973378]; AK3, AK4, AK8 [PMID 16973378]; AK5 [PMID 1302001, 2004782, 9434148, 10215863, 16973378].
ADSS1 catalyses a step that precedes the step catalysed by ADSL [PMID 1592113, 8366112, 10958654, 15786719, 16973378].
ADSS2 catalyses a step that precedes the step catalysed by ADSL [PMID 1302001, 1592113, 2004782, 2004783, 8366112, 10958654 and 2 more].
Each of AK1, AK7, NME3, NME6 catalyses a step that precedes the step catalysed by RRM1, RRM2 [PMID 14729598, 16376858]; RRM2B.
Each of AK2, AK3, AK4, AK8, NME2P1, NME5, NME7 catalyses a step that precedes the step catalysed by RRM1, RRM2 [PMID 16376858]; RRM2B.
AK5 catalyses a step that precedes the step catalysed by NME1, NME2 [PMID 9434148, 9924799, 10215863]; NME2P1, RRM2B [PMID 10215863]; NME3, NME5, NME6, NME7 [PMID 9434148, 10215863]; NME4 [PMID 9098850, 9434148, 10215863]; RRM1, RRM2 [PMID 9434148, 10215863, 14729598, 16376858].
APRT catalyses a step that precedes the step catalysed by AK1, AK7 [PMID 7056730, 14674717, 15196008]; AK2 [PMID 457664, 5484814, 6182143, 7056730, 18399692]; AK3, AK4, AK8 [PMID 7056730]; AK5 [PMID 7056730, 9434148, 10215863, 14674717, 15196008].
GMPS catalyses a step that precedes the step catalysed by AK1, AK4, AK7, AK8 [PMID 8089153]; AK2 [PMID 195572, 4073493, 5484814, 6182143, 7706277, 8089153 and 4 more]; AK3 [PMID 4073493, 8089153, 11485571]; AK5 [PMID 8089153, 9434148, 10215863]; GUK1 [PMID 197968, 211390, 8089153, 8663313, 17277075, 23816837].
GUK1 catalyses a step that precedes the step catalysed by NME1, NME2 [PMID 197968, 211390, 8663313, 9924799, 17277075, 20216118]; NME2P1, NME3, NME5, NME6, NME7, RRM2B [PMID 8663313]; NME4 [PMID 8663313, 9098850]; RRM1, RRM2 [PMID 8663313, 14729598, 16376858].
HPRT1 catalyses a step that precedes the step catalysed by ADSS1 [PMID 6093778, 9132023, 15786719]; ADSS2 [PMID 1592113, 2004783, 3008106, 6093778, 6853490, 9132023]; GUK1 [PMID 3008106, 6853490, 8663313, 9132023]; IMPDH1 [PMID 942489, 2902093, 3008106, 5767308, 6093778, 6853490 and 3 more]; IMPDH2 [PMID 942489, 3008106, 5767308, 6093778, 6853490, 7763314 and 2 more].
IMPDH1 catalyses a step that precedes the step catalysed by GMPS [PMID 942489, 2902093, 7706277, 7763314, 7903306, 8089153 and 2 more].
IMPDH2 catalyses a step that precedes the step catalysed by GMPS [PMID 942489, 7706277, 7763314, 7903306, 8089153, 16464785 and 1 more].
Each of NME1, NME2 catalyses a step that precedes the step catalysed by RRM1, RRM2 [PMID 9924799, 14729598, 16376858]; RRM2B [PMID 6997299, 7050910, 8483833, 9924799].
NME4 catalyses a step that precedes the step catalysed by RRM1, RRM2 [PMID 9098850, 16376858]; RRM2B [PMID 9098850].
PNP catalyses a step that precedes the step catalysed by HPRT1 [PMID 114517, 3008106, 6087295, 6093778, 6853490, 9132023 and 3 more].
Each of RRM1, RRM2 catalyses a step that precedes the step catalysed by NME1, NME2 [PMID 9924799, 14729598, 16376858]; NME2P1, NME5, NME7 [PMID 16376858]; NME3, NME6 [PMID 14729598, 16376858]; NME4 [PMID 9098850, 9099850, 16376858].
RRM2B catalyses a step that precedes the step catalysed by NME1, NME2 [PMID 6997299, 7050910, 8483833, 9924799]; NME2P1, NME3, NME5, NME6, NME7; NME4 [PMID 9098850, 9099850].
guanine is consumed under control of HPRT1 [PMID 1282899, 2738157, 3008106, 6300847, 6853490, 9132023 and 2 more].
adenosine is consumed under control of ADA [PMID 2166947, 2783588, 3182793, 6947796, 12381379, 15016824 and 2 more]; ADK [PMID 227870, 970863, 2999129, 6281270, 9843365].
adenine is consumed under control of APRT [PMID 457664, 865583, 1746557, 3343350, 7056730, 7915931 and 4 more].
guanosine is consumed under control of PNP [PMID 114517, 1384322, 2104852, 3029074, 6087295, 6771276 and 1 more].
hypoxanthine is consumed under control of HPRT1 [PMID 1282899, 2738157, 3008106, 6093778, 6300847, 6853490 and 3 more].
inosine is consumed under control of PNP [PMID 114517, 1384322, 2104852, 3029074, 6087295, 6771276 and 2 more].
L-aspartate(1-) is consumed under control of ADSS1 [PMID 1592113, 15786719]; ADSS2 [PMID 1592113, 2004783, 15786719].
Each of ATP(4-), GDP(3-) is consumed under control of NME1, NME2 [PMID 9924799, 15242782]; NME2P1, NME3, NME5, NME6, NME7; NME4 [PMID 9098850, 9099850].
hydrogenphosphate is consumed under control of PNP [PMID 114517, 412851, 1384322, 2104852, 3029074, 6771276 and 1 more].
adenosine 5'-monophosphate(2-) is consumed under control of AK1 [PMID 211388, 2542324]; AK2 [PMID 5484814, 6182143]; AK3 [PMID 218813]; AK4 [PMID 19766732]; AK5, AK7, AK8 [PMID 10215863, 21080915, 23416111].
ADP(3-) is consumed under control of RRM1, RRM2 [PMID 16376858]; RRM2B.
5'-xanthylate(2-) is consumed under control of GMPS [PMID 7706277, 8089153].
N(6)-(1,2-dicarboxylatoethyl)-AMP(4-) is consumed under control of ADSL [PMID 1302001, 2004782, 8366112, 10958654, 16973378].
dADP(3-) is consumed under control of NME1, NME2 [PMID 1851158, 3026468, 7050910, 9488696, 9924799, 11277919 and 2 more]; NME2P1, NME3, NME5, NME6, NME7; NME4 [PMID 3026468, 9098850, 9099850, 9488696, 10799505, 18635542].
5-O-phosphonato-alpha-D-ribofuranosyl diphosphate(5-) is consumed under control of APRT [PMID 457664, 865583, 1746557, 3343350, 7056730, 7915931 and 4 more]; HPRT1 [PMID 1282899, 2738157, 3008106, 5767308, 6093778, 6300847 and 4 more].
IMP(2-) is consumed under control of ADSS1 [PMID 1592113, 15786719]; ADSS2 [PMID 1592113, 2004783, 15786719]; IMPDH1 [PMID 2902093, 7763314, 7903306, 16464785]; IMPDH2 [PMID 7763314, 7903306, 16464785].
guanosine 5'-monophosphate(2-) is consumed under control of GUK1 [PMID 8663313].
L-glutamine zwitterion is consumed under control of GMPS [PMID 7706277, 8089153, 23816837].
guanine is used to produce guanosine 5'-monophosphate(2-) [PMID 3008106, 6300847, 6853490].
adenosine is used to produce adenine, alpha-D-ribose 1-phosphate(2-) [PMID 6087295, 9305963]; inosine [PMID 3182793, 12381379, 15016824, 15926889, 20147294]; ammonium [PMID 3182793, 12381379, 15016824]; adenosine 5'-monophosphate(2-) [PMID 227870, 2999129, 6281270, 9843365].
adenine is used to produce adenosine [PMID 6087295, 9305963]; adenosine 5'-monophosphate(2-) [PMID 457664, 18399692].
guanosine is used to produce alpha-D-ribose 1-phosphate(2-), guanine [PMID 2104852, 3029074, 6087295, 6771276, 9305963].
hypoxanthine is used to produce IMP(2-) [PMID 3008106, 6300847, 6853490].
inosine is used to produce alpha-D-ribose 1-phosphate(2-), hypoxanthine [PMID 2104852, 3029074, 6087295, 6771276, 9305963, 14706628].
L-aspartate(1-) is used to produce N(6)-(1,2-dicarboxylatoethyl)-AMP(4-) [PMID 1592113, 15786719].
ATP(4-) is used to produce GTP(4-) [PMID 9099850, 15242782]; ADP(3-) [PMID 7401925, 10864948, 11594753, 17662945, 23212377, 24847004].
hydrogenphosphate is used to produce guanine, hypoxanthine [PMID 2104852, 3029074, 6771276]; alpha-D-ribose 1-phosphate(2-) [PMID 2104852, 3029074, 6771276, 7488099, 12849978, 19291308].
adenosine 5'-monophosphate(2-) is used to produce ADP(3-) [PMID 218813, 5484814, 6182143].
ADP(3-) is used to produce dADP(3-) [PMID 1851158, 9488696, 10799505, 11277919, 12972261, 13211603 and 1 more].
5'-xanthylate(2-) is used to produce L-glutamate(1-), adenosine 5'-monophosphate(2-) [PMID 7706277, 8089153]; guanosine 5'-monophosphate(2-) [PMID 6260205, 6698284, 7559506, 7706277, 8089153].
N(6)-(1,2-dicarboxylatoethyl)-AMP(4-) is used to produce fumarate(2-) [PMID 1302001, 2004782, 8366112, 10958654]; adenosine 5'-monophosphate(2-) [PMID 8366112, 10958654].
dADP(3-) is used to produce dATP(4-) [PMID 1009117, 1851158, 3026468, 7050910, 7154942, 8024690 and 10 more].
alpha-D-ribose 1-phosphate(2-) is used to produce adenosine [PMID 6087295, 9305963].
5-O-phosphonato-alpha-D-ribofuranosyl diphosphate(5-) is used to produce adenosine 5'-monophosphate(2-) [PMID 457664, 18399692]; IMP(2-), guanosine 5'-monophosphate(2-) [PMID 3008106, 6300847, 6853490].
IMP(2-) is used to produce 5'-xanthylate(2-) [PMID 7903306, 16464785]; N(6)-(1,2-dicarboxylatoethyl)-AMP(4-) [PMID 1592113, 15786719].
guanosine 5'-monophosphate(2-) is used to produce ADP(3-); GDP(3-) [PMID 17727616].
GDP(3-) is used to produce GTP(4-) [PMID 9099850, 15242782]; ADP(3-).
L-glutamine zwitterion is used to produce L-glutamate(1-) [PMID 762062, 1460020, 2564390, 3214421, 4348202, 4684686 and 16 more]; adenosine 5'-monophosphate(2-) [PMID 2564390, 7706277, 8078941, 8089153, 12547821, 23816837]; guanosine 5'-monophosphate(2-) [PMID 7706277, 8089153].
ADA controls production of inosine [PMID 3182793, 6947796, 12381379, 15016824, 16221767]; ammonium [PMID 280136, 3182793, 6947796, 12381379, 12499231, 15016824].
ADK controls production of adenosine 5'-monophosphate(2-) [PMID 227870, 970863, 2999129, 6281270, 9843365].
ADSL controls production of fumarate(2-) [PMID 1302001, 2004782, 8366112, 10958654, 16973378, 18388293 and 1 more]; adenosine 5'-monophosphate(2-) [PMID 8366112, 10958654, 16973378].
ADSS1 controls production of N(6)-(1,2-dicarboxylatoethyl)-AMP(4-) [PMID 1592113, 15786719].
ADSS2 controls production of N(6)-(1,2-dicarboxylatoethyl)-AMP(4-) [PMID 1592113, 2004783, 15786719].
Each of AK1, AK4, AK7, AK8 controls production of ADP(3-).
AK2 controls production of ADP(3-) [PMID 5484814, 6182143].
AK3 controls production of ADP(3-) [PMID 218813].
AK5 controls production of ADP(3-) [PMID 10215863].
APRT controls production of adenosine 5'-monophosphate(2-) [PMID 457664, 7056730, 18399692].
GMPS controls production of L-glutamate(1-), adenosine 5'-monophosphate(2-) [PMID 7706277, 8089153, 23816837]; guanosine 5'-monophosphate(2-) [PMID 7706277, 8089153].
GUK1 controls production of ADP(3-), GDP(3-) [PMID 8663313].
HPRT1 controls production of IMP(2-) [PMID 3008106, 6093778, 6300847, 6853490, 9132023]; guanosine 5'-monophosphate(2-) [PMID 3008106, 6300847, 6853490, 9132023].
IMPDH1 controls production of 5'-xanthylate(2-) [PMID 2902093, 7763314, 7903306, 16464785].
IMPDH2 controls production of 5'-xanthylate(2-) [PMID 7763314, 7903306, 16464785].
Each of NME1, NME2 controls production of GTP(4-) [PMID 9924799, 15242782]; ADP(3-) [PMID 9924799]; dATP(4-) [PMID 1851158, 3026468, 7050910, 9488696, 9924799, 11277919 and 2 more].
Each of NME2P1, NME3, NME5, NME6, NME7 controls production of ADP(3-), GTP(4-), dATP(4-).
NME4 controls production of GTP(4-) [PMID 9098850, 9099850]; ADP(3-) [PMID 9098850]; dATP(4-) [PMID 3026468, 9098850, 9099850, 9488696, 10799505, 18635542].
PNP controls production of guanine [PMID 114517, 2104852, 3029074, 6087295, 6771276, 9305963 and 1 more]; hypoxanthine [PMID 114517, 2104852, 3029074, 6087295, 6771276, 9305963 and 2 more]; alpha-D-ribose 1-phosphate(2-) [PMID 114517, 412851, 2104852, 2737800, 3029074, 6087295 and 7 more].
Each of RRM1, RRM2 controls production of dADP(3-) [PMID 14729598, 16376858].
RRM2B controls production of dADP(3-).
Each of guanine, hypoxanthine reacts with 5-O-phosphonato-alpha-D-ribofuranosyl diphosphate(5-) [PMID 1282899, 2738157, 3008106, 6300847, 6853490, 17454734 and 1 more].
adenosine reacts with hydrogenphosphate [PMID 6087295, 9305963].
adenine reacts with alpha-D-ribose 1-phosphate(2-) [PMID 6087295, 9305963]; 5-O-phosphonato-alpha-D-ribofuranosyl diphosphate(5-) [PMID 457664, 692402, 865583, 1746557, 3343350, 6778226 and 5 more].
guanosine reacts with hydrogenphosphate [PMID 1384322, 2104852, 3029074, 6087295, 6771276, 9305963].
inosine reacts with hydrogenphosphate [PMID 1384322, 2104852, 3029074, 6087295, 6771276, 9305963 and 1 more].
L-aspartate(1-) reacts with IMP(2-) [PMID 1592113, 15786719].
ATP(4-) reacts with GDP(3-) [PMID 9099850, 15242782].
5'-xanthylate(2-) reacts with L-glutamine zwitterion [PMID 7706277, 8089153].
Found in complexes with one another: RRM1, RRM2 [PMID 14681455, 18997010, 24600515].
Found in complexes with one another: RRM1, RRM2B [PMID 14681455, 18997010, 24600515].
Found in complexes with one another: NME1, NME2.

Genes (30): ADA, ADK, ADSL, ADSS1, ADSS2, AK1, AK2, AK3, AK4, AK5, AK7, AK8, APRT, GMPS, GUK1, HPRT1, IMPDH1, IMPDH2, NME1, NME2, NME2P1, NME3, NME4, NME5, NME6, NME7, PNP, RRM1, RRM2, RRM2B
Small molecules (28): 3,4,5-triethoxy-N-(1H-1,2,4-triazol-5-yl)benzamide; 4-carbamoyl-1-(5-O-phosphonato-beta-D-ribofuranosyl)-1H-imidazol-3-ium-5-olate; 5'-xanthylate(2-); 5-O-phosphonato-alpha-D-ribofuranosyl diphosphate(5-); ADP(3-); ATP(4-); GDP(3-); GTP(4-); IMP(2-); L-aspartate(1-); L-glutamate(1-); L-glutamine zwitterion; N(6)-(1,2-dicarboxylatoethyl)-AMP(4-); adenine; adenosine; adenosine 5'-monophosphate(2-); alpha-D-ribose 1-phosphate(2-); ammonium; dADP(3-); dATP(4-); fumarate(2-); guanine; guanosine; guanosine 5'-monophosphate(2-); hydrogenphosphate; hypoxanthine; inosine; pentostatin